A glycan

Properties
* Mass: 414.4
* Composition: (LAra)1 (LAraf)1 (Xyl)1

Name of this glycan: (LAra)1 (LAraf)1 (Xyl)1
KEGG glycan G09644

Cross-references
* CCSD
* GlyTouCan: G14185HM
* JCGGDB: JCGG-STR026001
